L-ornithine biosynthesis II (MetaCyc pathway; reactions matched in BKMS-react)

- glutamate-5-semialdehyde dehydrogenase (EC 1.2.1.41) [Homo sapiens ALDH18A1; Mus musculus Aldh18a1; Saccharomyces cerevisiae S288C PRO2; Escherichia coli K-12 proA; Arabidopsis thaliana P5CSA, P5CSB; Bacillus subtilis subsp. subtilis str. 168 proA]: L-glutamyl 5-phosphate + NADPH + H+ = L-glutamate 5-semialdehyde + phosphate + NADP+
   note: natural substrates
   ids: KEGG R03313; MetaCyc GLUTSEMIALDEHYDROG-RXN; SABIO-RK 3127; BRENDA BR36782
- acetylornithine transaminase (EC 2.6.1.11) [Saccharomyces cerevisiae S288C ARG8; Escherichia coli K-12 argD; Arabidopsis thaliana WIN1; Bacillus subtilis subsp. subtilis str. 168 argD]; ornithine aminotransferase (EC 2.6.1.13) [Homo sapiens OAT; Mus musculus Oat; Saccharomyces cerevisiae S288C CAR2; Arabidopsis thaliana DELTA-OAT; Bacillus subtilis subsp. subtilis str. 168 rocD]; 4-aminobutyrate-2-oxoglutarate transaminase (EC 2.6.1.19) [Homo sapiens ABAT; Mus musculus Abat; Saccharomyces cerevisiae S288C UGA1; Escherichia coli K-12 gabT, puuE; Bacillus subtilis subsp. subtilis str. 168 gabT]; succinylornithine transaminase (EC 2.6.1.81) [Escherichia coli K-12 astC]: L-ornithine + 2-oxoglutarate = L-glutamate + (S)-2-amino-5-oxopentanoate
   note: natural substrates
   ids: KEGG R00667; MetaCyc ORNITHINE-GLU-AMINOTRANSFERASE-RXN; SABIO-RK 1047; BRENDA BS380017
- alanine dehydrogenase (EC 1.4.1.1) [Bacillus subtilis subsp. subtilis str. 168 ald]; glutamate synthase (NADH) (EC 1.4.1.14) [Saccharomyces cerevisiae S288C GLT1; Arabidopsis thaliana GLT1]; glutamate dehydrogenase (EC 1.4.1.2) [Saccharomyces cerevisiae S288C GDH2; Bacillus subtilis subsp. subtilis str. 168 rocG, gudB]; aspartate dehydrogenase (EC 1.4.1.21); secondary-alkyl amine dehydrogenase [NAD(P)+] (EC 1.4.1.28); glutamate dehydrogenase [NAD(P)+] (EC 1.4.1.3) [Homo sapiens GLUD1, GLUD2; Mus musculus Glud1; Arabidopsis thaliana GDH1, GDH2, GSH3]; glutamate dehydrogenase (NADP+) (EC 1.4.1.4) [Saccharomyces cerevisiae S288C GDH1, GDH3; Escherichia coli K-12 gdhA]; L-amino-acid dehydrogenase (EC 1.4.1.5): L-glutamate + H2O + NAD+ = 2-oxoglutarate + NH3 + NADH + H+
   note: NADPH (ec 1.4.1.3 and 1.4.1.4, see R00248); natural substrates
   ids: KEGG R00243; MetaCyc GLUTAMATE-DEHYDROGENASE-NADP+-RXN_WOP,GLUTAMATE-DEHYDROGENASE-RXN; SABIO-RK 755; BRENDA BR36868
- glutamate synthase (NADPH) (EC 1.4.1.13) [Escherichia coli K-12 gltB, gltD; Bacillus subtilis subsp. subtilis str. 168 gltA, gltB]; glutamate dehydrogenase (EC 1.4.1.2) [Saccharomyces cerevisiae S288C GDH2; Bacillus subtilis subsp. subtilis str. 168 rocG, gudB]; aspartate dehydrogenase (EC 1.4.1.21); glutamate dehydrogenase [NAD(P)+] (EC 1.4.1.3) [Homo sapiens GLUD1, GLUD2; Mus musculus Glud1; Arabidopsis thaliana GDH1, GDH2, GSH3]; glutamate dehydrogenase (NADP+) (EC 1.4.1.4) [Saccharomyces cerevisiae S288C GDH1, GDH3; Escherichia coli K-12 gdhA]; no enzyme assigned: L-glutamate + H2O + NADP+ = 2-oxoglutarate + NH3 + NADPH + H+
   note: NADH (ec 1.4.1.3, see R00243); natural substrates
   ids: KEGG R00248; MetaCyc GLUTAMATE-DEHYDROGENASE-NADP+-RXN,GLUTDEHYD-RXN,RXN-20084; SABIO-RK 757; BRENDA BR36869,BS397591_WOP
- glutamate 5-kinase (EC 2.7.2.11) [Homo sapiens ALDH18A1; Mus musculus Aldh18a1; Saccharomyces cerevisiae S288C PRO1; Escherichia coli K-12 proB; Arabidopsis thaliana P5CSA, P5CSB; Bacillus subtilis subsp. subtilis str. 168 proB, proJ]: ATP + L-glutamate = ADP + L-glutamate 5-phosphate
   note: natural substrates
   ids: KEGG R00239; MetaCyc GLUTKIN-RXN; SABIO-RK 752; BRENDA BR47821
Gene names in square brackets are Swiss-Prot proteins with that EC number.